Chrne (MGI:MGI:87894)
Organism: Mus musculus
Type: Gene Ontology causal activity model

Annotated activities:
- Chrne acts causally upstream of or within regulation of membrane potential [genetic interaction: PMID 2383398]
Other statements:
- Chrne (contributes to acetylcholine-gated monoatomic cation-selective channel activity) [genetic interaction: PMID 2383398]
- Chrne (located in postsynaptic membrane (part of skeletal musculature; part of cell of skeletal muscle)) [direct assay: PMID 15883046]